stra6 (ZFIN:ZDB-GENE-060616-252)
GO-CAM causal activity model. Organism: Danio rerio.

Annotated activities:
- stra6 has calmodulin binding [direct assay: PMID 27563101]
- stra6 has identical protein binding; input stra6 [physical interaction: PMID 27563101]
- stra6 acts causally upstream of or within retinol transport [direct assay: PMID 27563101]
- stra6 acts causally upstream of or within chordate embryonic development [mutant phenotype: PMID 18316031]
Other statements:
- stra6 (located in plasma membrane) [direct assay: PMID 27563101]